Organism: Phenylobacterium zucineum (strain HLK1)

Member: Elongation factor P, gene efp (PHZ_c2671), UniProt B4RHN9
  Location: Cytoplasm
  Function: Involved in peptide bond synthesis. Stimulates efficient translation and peptide-bond synthesis on native or reconstituted 70S ribosomes in vitro. Probably functions indirectly by altering the affinity of the ribosome for aminoacyl-tRNA, thus increasing their reactivity as acceptors for peptidyl transferase.
  Evidence for the pathway: by sequence model

Pathway: polypeptide chain elongation (protein biosynthesis) in Phenylobacterium zucineum (strain HLK1).
